Reaction: NADH + beta-D-fructose 6-phosphate + H(+) = D-sorbitol 6-phosphate + NAD(+)
Mass and charge balanced.

The same reaction in each source database:
- BiGG: D-Fructose 6-phosphate + H+ + Nicotinamide adenine dinucleotide - reduced = Nicotinamide adenine dinucleotide + D-Sorbitol 6-phosphate
- KEGG: Sorbitol 6-phosphate + NAD+ <=> beta-D-Fructose 6-phosphate + NADH + H+
- KEGG: Sorbitol 6-phosphate + NAD+ <=> D-Fructose 6-phosphate + NADH + H+
- Rhea: D-sorbitol 6-phosphate + NAD(+) = beta-D-fructose 6-phosphate + NADH + H(+)
- ModelSEED: NAD + Sorbitol 6-phosphate = NADH + H+ + beta-D-Fructose 6-phosphate

Names: Sorbitol-6-phosphate dehydrogenase; D-sorbitol-6-phosphate:NAD 2-oxidoreductase; D-sorbitol-6-phosphate:NAD+ 2-oxidoreductase; sorbitol-6-phosphate 2-dehydrogenase
EC numbers: 1.1.1.140 (sorbitol-6-phosphate 2-dehydrogenase)
Source identifiers: BiGG SBTPD, KEGG R05607, KEGG R07133, Rhea 19837, ModelSEED rxn39507
MetaNetX MNXR191291
